gamma-butyrobetainyl-CoA (cpd15412) in ModelSEED biochemistry

formula C28H46N8O17P3S, charge -3, mass 892.0; SMILES CC(C)(COP(=O)([O-])OP(=O)([O-])OC[C@H]1O[C@@H](n2cnc3c(N)ncnc32)[C@H](O)[C@@H]1OP(=O)([O-])[O-])[C@@H](O)C(=O)NCCC(=O)NCCSC(=O)CCC[N+](C)(C)C; InChIKey QAMRRBGWSPTAEJ-SVHODSNWSA-K

Synonyms: 4-(trimethylammonio)butanoayl-CoA; 4-Trimethylammoniobutanoyl-CoA; gamma-butyrobetaine-CoA; gamma-butyrobetainyl-CoA trianion

KEGG C20749; MetaCyc GAMMA-BUTYROBETAINYL-COA; ChEBI 61513; BiGG bbtcoa

Formed in:
- ATP + CoA + gamma-butyrobetaine <=> PPi + AMP + gamma-butyrobetainyl-CoA (rxn53999)
- Acetyl-CoA + gamma-butyrobetaine <=> Acetate + gamma-butyrobetainyl-CoA (rxn58655)
- ATP + CoA + gamma-butyrobetaine <=> ADP + Phosphate + gamma-butyrobetainyl-CoA (rxn59640)
- (CH3)3N + Crotonyl-CoA => gamma-butyrobetainyl-CoA (rxn59795)
- FADH2 + crotonobetainyl-CoA => FAD + gamma-butyrobetainyl-CoA (rxn60406)
Consumed in:
- Carnitine + gamma-butyrobetainyl-CoA <=> gamma-butyrobetaine + Carnitinyl-CoA (rxn08254, EC 2.8.3.-, 2.8.3.21)
- gamma-butyrobetainyl-CoA + Acceptor <=> crotonobetainyl-CoA + Donor-H2 (rxn19329, EC 1.3.99.-)
- gamma-butyrobetainyl-CoA + ETF-Oxidized <=> crotonobetainyl-CoA + ETF-Reduced (rxn42564, EC 1.3.8.13)
- H+ + gamma-butyrobetainyl-CoA + oxidized [electron-transfer flavoprotein] <=> Reduced electron-transferring flavoprotein + crotonobetainyl-CoA (rxn53177)